Reaction: a proteinogenic amino acid (MNXM1075) + aspartic acid (MNXM1364495) = beta-aspartyl dipeptide (MNXM16879) + H2O (WATER)
Not balanced or not checked.
Compounds:
- a proteinogenic amino acid (MNXM1075; metacycM:Amino-Acids-20), C2H4NO2*, charge 0, SMILES [*][C@H]([NH3+])C(=O)[O-]
- aspartic acid (MNXM1364495; chebi:22660), C4H7NO4, charge 0, SMILES NC(CC(=O)O)C(=O)O
- beta-aspartyl dipeptide (MNXM16879; metacycM:CPD-12991), C6H8N2O5*, charge -1, SMILES [*]C(NC(=O)C[C@H]([NH3+])C(=O)[O-])C(=O)[O-]
- H2O (WATER; mnx:WATER), H2O, charge 0, SMILES [H]O[H]

The same reaction in each source database:
- ModelSEED: H2O + CPD-12991 = Aspartate + Amino-Acids-20

Names: RXN0-3241.c
EC numbers: 3.4.19.-
Source identifiers: ModelSEED rxn26043
MetaNetX MNXR191776
